MNXR123454: cis-delta19-3-oxo-C38:1-[acyl-carrier protein] synthase

Reaction: O-[S-(17Z-hexatriacontenoylpantetheine)-4'-phosphoryl]-L-serine(1-) residue + H(+) + a malonyl-[acp] = O-{S-[(19Z)-3-oxooctatriacontenoylpantetheine]-4'-phosphoryl}-L-serine(1-) residue + CO2 + a soluble [acyl-carrier protein]
Mass and charge balanced.
Compounds:
- O-[S-(17Z-hexatriacontenoylpantetheine)-4'-phosphoryl]-L-serine(1-) residue (MNXM11083; chebi:87919), C50H93N3O9PS*2, charge -1, SMILES [*]N[C@@H](COP(=O)([O-])OCC(C)(C)[C@@H](O)C(=O)NCCC(=O)NCCSC(=O)CCCCCCCCCCCCCCC/C=C\CCCCCCCCCCCCCCCCCC)C([*])=O
- H(+) (MNXM1; mnx:PROTON), H, charge 1, SMILES [H+]
- a malonyl-[acp] (MNXM731939; metacycM:MALONYL-ACP), C17H26N3O11PS*2, charge -2, SMILES [*]N[C@@H](COP(=O)([O-])OCC(C)(C)[C@@H](O)C(=O)NCCC(=O)NCCSC(=O)CC(=O)[O-])C([*])=O
- O-{S-[(19Z)-3-oxooctatriacontenoylpantetheine]-4'-phosphoryl}-L-serine(1-) residue (MNXM11085; chebi:87920), C52H95N3O10PS*2, charge -1, SMILES [*]N[C@@H](COP(=O)([O-])OCC(C)(C)[C@@H](O)C(=O)NCCC(=O)NCCSC(=O)CC(=O)CCCCCCCCCCCCCCC/C=C\CCCCCCCCCCCCCCCCCC)C([*])=O
- CO2 (MNXM13; chebi:16526), CO2, charge 0, SMILES O=C=O
- a soluble [acyl-carrier protein] (MNXM740695; metacycM:ACP), C14H25N3O8PS*2, charge -1, SMILES [*]N[C@@H](COP(=O)([O-])OCC(C)(C)[C@@H](O)C(=O)NCCC(=O)NCCS)C([*])=O
EC numbers: 2.3.1.293 (meromycolic acid 3-oxoacyl-(acyl carrier protein) synthase I)

The same reaction in each source database:
- MetaCyc RXN1G-1003 (cis-delta19-3-oxo-C38:1-[acyl-carrier protein] synthase): a cis-delta17-C36:1-[acp] + a malonyl-[acp] + H+ => a cis-delta19-3-oxo-C38:1-[acp] + a soluble [acyl-carrier protein] + CO2
